3-Dechloroethylifosfamide (cpd16364) in ModelSEED biochemistry

formula C5H12ClN2O2P, charge 0, mass 198.0; SMILES O=P1(NCCCl)NCCCO1; InChIKey DZKGMGPLDJOVCX-UHFFFAOYSA-N

Synonyms: Dechloroethylcyclophosphamide

KEGG C16550

Formed in:
- Cyclophosphamide anhydrous => 2-Chloroethanal + 3-Dechloroethylifosfamide (rxn11804, EC 1.14.14.1)
- Ifosfamide => 2-Chloroethanal + 3-Dechloroethylifosfamide (rxn11814, EC 1.14.14.1)
- Cyclophosphamide anhydrous <=> 2-Chloroethanal + 3-Dechloroethylifosfamide (rxn34324)